MNXR160113: O antigen group O:8 flippase

Reaction: Periplasmic O antigen group O:8 repeat unit on undecaprenyl diphosphate carrier (MNXM1094347) [side 1] = Periplasmic O antigen group O:8 repeat unit on undecaprenyl diphosphate carrier (MNXM1094347) [side 2]
Mass and charge balanced. Transport between compartments.

The same reaction in each source database:
- BiGG OA8F (O antigen group O:8 flippase): Periplasmic O antigen group O:8 repeat unit on undecaprenyl diphosphate carrier [periplasm] = Periplasmic O antigen group O:8 repeat unit on undecaprenyl diphosphate carrier [cytosol]
